2-(hydroxysulfanyl)hercynine (cpd33275) in ModelSEED biochemistry

formula C9H16N3O3S, charge 1, mass 245.296; SMILES C[N+](C)(C)[C@@H](Cc1c[nH]c(SO)[nH+]1)C(=O)[O-]; InChIKey ZLPHHLCGSBYNCO-ZETCQYMHSA-O

Synonyms: 2-sulfenohercynine; Nalpha,Nalpha,Nalpha-trimethyl-2-sulfeno-L-histidine; ergothioneine sulfenate; ergothioneine sulfenic acid

MetaCyc CPD-19388; ChEBI 136834

Consumed in:
- Donor-H2 + 2-(hydroxysulfanyl)hercynine <=> H2O + Ergothioneine + Acceptor (rxn43232)
- NH3 + Pyruvate + 2-(hydroxysulfanyl)hercynine => H2O + H+ + S-(hercyn-2-yl)-L-cysteine S-oxide (rxn45907)
- H+ + Donor-H2 + 2-(hydroxysulfanyl)hercynine <=> H2O + Ergothioneine + Sulfur-Acceptors (rxn53359)